MNXR199040: UDP-N-acetylglucosamine--undecaprenyl-phosphate N-acetylglucosaminephosphotransferase

Reaction: UMP (MNXM1104823) + N-Acetyl-alpha-D-glucosaminyl-diphospho-ditrans,octacis-undecaprenol (MNXM1566015) = di-trans,poly-cis-Undecaprenyl phosphate (MNXM1372531) + UDP-N-acetyl-D-glucosamine (MNXM736712)
Not balanced or not checked.
Compounds:
- UMP (MNXM1104823; chebi:57865), C9H11N2O9P, charge -2, SMILES O=C1C=CN([C@@H]2O[C@H](COP(=O)([O-])[O-])[C@@H](O)[C@H]2O)C(=O)N1
- N-Acetyl-alpha-D-glucosaminyl-diphospho-ditrans,octacis-undecaprenol (MNXM1566015; keggG:G13164)
- di-trans,poly-cis-Undecaprenyl phosphate (MNXM1372531; keggC:C17556), C55H91O4P, charge 0, SMILES CC(C)=CCC/C(C)=C/CC/C(C)=C/CC/C(C)=C\CC/C(C)=C\CC/C(C)=C\CC/C(C)=C\CC/C(C)=C\CC/C(C)=C\CC/C(C)=C\CC/C(C)=C\COP(=O)(O)O
- UDP-N-acetyl-D-glucosamine (MNXM736712; keggG:G10610)
EC numbers: 2.7.8.33 (UDP-N-acetylglucosamine--undecaprenyl-phosphate N-acetylglucosaminephosphotransferase)

The same reaction in each source database:
- KEGG R12859: UDP-N-acetyl-D-glucosamine + di-trans,poly-cis-Undecaprenyl phosphate <=> N-Acetyl-alpha-D-glucosaminyl-diphospho-ditrans,octacis-undecaprenol + UMP
